A KEGG ortholog group

Functional classification
* KEGG Orthology (KO) > Brite Hierarchies > Protein families: genetic information processing > Chaperones and folding catalysts
* Chaperones and folding catalysts > Heat shock proteins > HSP20

This ortholog is heat shock protein beta-9.
KEGG ortholog K09547
Symbol: HSPB9

Genes in model organisms
* Homo sapiens (human): HSPB9
* Mus musculus (house mouse): Hspb9
* Rattus norvegicus (rat): Hspb9

References
* Kappe G et al. The human genome encodes 10 alpha-crystallin-related small heat shock proteins: HspB1-10. Cell Stress Chaperones 8:53-61 (2003) PMID:12820654
